Reaction: diphosphate + thiamine = thiamine phosphate + H2O
Not balanced or not checked.
Compounds:
- diphosphate (MNXM11; chebi:33019), HO7P2, charge -3, SMILES [H]OP(=O)([O-])OP(=O)([O-])[O-]
- thiamine (MNXM730135; chebi:18385), C12H17N4OS, charge 1, SMILES CC1=NC=C(C[N+]2=CSC(CCO)=C2C)C(N)=N1
- thiamine phosphate (MNXM662; chebi:37575), C12H16N4O4PS, charge -1, SMILES CC1=NC(N)=C(C[N+]2=CSC(CCOP(=O)([O-])[O-])=C2C)C=N1
- H2O (WATER; mnx:WATER), H2O, charge 0, SMILES [H]O[H]

The same reaction in each source database:
- BiGG: Diphosphate + Thiamin = H2O H2O + Thiamin monophosphate

Names: Thiamine Monophosphate Phosphatase

Source identifiers: BiGG THMPP
MetaNetX MNXR162962
